Organism: Homo sapiens
Source: TRRUST v2
Content: regulatory links found by sentence-based text mining and checked by hand

Activated targets (3):
- CHST4 (carbohydrate sulfotransferase 4): PMID 22446378
- CXCR3 (C-X-C motif chemokine receptor 3): PMID 14500650, 21540308
- IFNG (interferon gamma): PMID 17541280, 19348920, 20977921, 21540308, 12938094, 16498264, 16737784, 17705132, 19879772, 20056084, 21507199, 22521571 and 1 more

Repressed targets (4):
- CCR4 (C-C motif chemokine receptor 4): PMID 14500650
- IL13 (interleukin 13): PMID 18504404, 19348920
- IL4 (interleukin 4): PMID 17541280, 18504404, 19348920, 22521571
- PTGDR2 (prostaglandin D2 receptor 2): PMID 14500650

Targets, direction not stated (5):
- NELFCD (negative elongation factor complex member C/D): PMID 21930963
- GATA3 (GATA binding protein 3): PMID 17075044
- FUT7 (fucosyltransferase 7): PMID 17075044
- IL10 (interleukin 10): PMID 21507199
- YY1 (YY1 transcription factor): PMID 21272048

Transcription factor: TBX21 (T-box transcription factor 21)
